CTDP1 (CTD phosphatase 1)
Homo sapiens, CollecTRI2

Regulator class: candidate transcription cofactor
Content: signed links from curated resources and from text mining of abstracts (ExTRI2); counts in brackets are statements of an increase or a decrease

Repressed targets (1):
- CDKN1B (cyclin dependent kinase inhibitor 1B): ExTRI2; PMID 33408128

Targets with no sign in the literature, given a positive sign by the database's default rules (1):
- FANCI (FA complementation group I): ExTRI2; PMID 31240132
